# N-acetyl-anhydromuramyl-L-alanine-amidase (1,6-anhydro-N-acetylmuramyl-L-alanine amidase AmpD, ampD, UniProt P13016)

Organism: Escherichia coli K-12
EC: 3.5.1.28

## Function
Involved in N-acetylmuramoyl-L-alanine amidase activity. Involved in both cell wall peptidoglycans recycling and beta-lactamase induction. Specifically cleaves the amide bond between the lactyl group of N-acetylmuramic acid and the alpha- amino group of the L-alanine in degradation products containing an anhydro N-acetylmuramyl moiety.

## Reactions catalysed
GlcNAc-1,6-anhMurNAc-L-Ala-?-D-Glu-DAP-D-Ala + Water => N-acetyl-β-D-glucosamine(anhydrous)-N-acetylmuramate + L-Ala-γ-D-Glu-DAP-D-Ala